Review: PI3K/AKT/mTOR Signaling Pathway and Its Regulated Eukaryotic Translation Initiation Factors May Be a Potential Therapeutic Target in Esophageal Squamous Cell Carcinoma
A Review: PI3K/AKT/mTOR Signaling Pathway and Its Regulated Eukaryotic Translation Initiation Factors May Be a Potential Therapeutic Target in Esophageal Squamous Cell Carcinoma. Ran Huang, et al. Front Oncol. 2022;12:817916. PMC9096244, F3

Constituent elements and inhibitors of PI3K/AKT/mTOR pathway in ESCC. Growth factors bind to RTKs to activate the PI3K/AKT/mTOR pathway, which directly and indirectly results in tumorigenesis, the activation of protein translation and angiogenesis, the inhibition of apoptosis and autophagy. GF, growth factors; PI3K, phosphatidylinositol 3-kinase; IRS1, insulin receptor substrate 1; RTK, receptor tyrosine kinase; PIP2, phosphatidylinositol 4,5-bisphosphate; ERK, extracellular signal-related kinase; PIP3, phosphatidylinositol 3,4,5-trisphosphate; TSC, tuberous sclerosis protein; PTEN, phosphatase and tensin homolog; PDK1, pyruvate dehydrogenase lipoamide kinase isozyme 1; AMP,: AMP-activated protein kinase; AKT, protein kinase B; mTORC, mammalian target of rapamycin complex; BAD, Bcl2-related death protein; Raptor, regulatory associated protein of mTOR; HIF1-α, Hypoxia-inducible factor 1-α; mLST8, mammalian lethal with sec-13 protein 8; eIF4E, eukaryotic translation initiation factor 4E; mSIN1, mammalian stress-activated MAPK- interacting protein 1; Rictor, rapamycin insensitive companion of mTOR; Atg-1, autophagy-related protein 1; 4E-BP1, 4E-binding protein 1; S6K, ribosomal S6 kinase; rpS6, ribosomal protein S6.

Automatic matches of the figure's words to Homo sapiens gene names (unchecked): MTOR, IRS1, TSC2, RICTOR, PTEN, RPS6, BAD
Automatic matches of the figure's words to Mus musculus gene names (unchecked): Mtor, ras, Tsc2, Rictor, Pten, Rps6, Bad
